Organism: Vibrio vulnificus (strain CMCP6)

Sub-pathway: CMP-3-deoxy-D-manno-octulosonate from 3-deoxy-D-manno-octulosonate and CTP
Step 1 of 1: 3-deoxy-manno-octulosonate cytidylyltransferase, gene kdsB (VV1_2088), UniProt Q8DAU9, EC 2.7.7.38
  3-deoxy-alpha-D-manno-oct-2-ulosonate + CTP = CMP-3-deoxy-beta-D-manno-octulosonate + diphosphate [RHEA:23448]
  Location: Cytoplasm
  Function: Activates KDO (a required 8-carbon sugar) for incorporation into bacterial lipopolysaccharide in Gram-negative bacteria.
  Evidence for the pathway: by sequence model

Pathway: CMP-3-deoxy-D-manno-octulosonate biosynthesis (nucleotide-sugar biosynthesis) in Vibrio vulnificus (strain CMCP6).
